2-deoxy-D-ribose (Homo sapiens): relations recorded in Recon X
The pairs below are inferred automatically from reactions and complexes. Any citations are for those, not for the pair itself.

2-deoxy-D-ribose is produced from 2-deoxy-D-ribofuranose 1-phosphate(2-) [PMID 9693094].
2-deoxy-D-ribose is used to produce 2-deoxy-D-ribose 5-phosphate(2-) [PMID 9693094].